Caption: The potential role of HDAC3 in atherosclerosis (AS). In endothelial cells (ECs), the interaction between HDAC3 and AKT is beneficial to the AKT-eNOS signaling pathway and nitric oxide (NO) production. Deletion of HDAC3 in ECs damages cell integrity and survival rates. ApoE-/- mice lacking HDAC3 in the aortas showed severe atherosclerotic lesions and ruptured blood vessels. Furthermore, the IκBα-HDAC3 complex exists in the cytoplasm of vascular smooth muscle cells (VSMCs). Salusin-β treatment induces repression of PPARγ expression due to the nuclear translocation of HDAC3, which may be attributed to the phosphorylation and degradation of IκBα. Moreover, the combination of HDAC3 and WD-40 repeat-containing protein 5 (WDR5) forms a complexe, which positively modulates nicotinamide adenine dinucleotide phosphate oxidase 1 (NOX1), thereby increasing reactive oxygen species (ROS) levels and promoting the transformation of VSMCs into a phenotype with increased cell migration and proliferation. Macrophages in mice lacking myeloid HDAC3 are converted to an anti-inflammatory phenotype and present an enhanced lipid efflux capacity. MiR-452-3p or miR-328-5p inhibits HDAC3 expression by directly targeting 3'UTR but increases the acetylation and expression levels of the ABCA1 gene, thereby reducing lipid accumulation in THP-1 macrophage-derived foam cells. Collagen production by VSMCs is increased in myeloid HDAC3-deficient mice, thereby exhibiting a stable plaque phenotype in the atherosclerotic lesions.
Paper: Histone Deacetylase 3: A Potential Therapeutic Target for Atherosclerosis. Li-Ping Jiang, et al. Aging Dis. 2022 Jun;13(3):773-786. PMC9116907, F2
Pathway figure: Histone Deacetylase 3: A Potential Therapeutic Target for Atherosclerosis
